Curated chemical-gene interactions, Comparative Toxicogenomics Database
Organism: Homo sapiens

Effects on cell and tissue processes:
- [aristolochic acid I affects cellular metabolic process] which results in increased abundance of the compound, in Kidney, Cell Line (PMID 33212167)

Compound: 5,6-dimethoxysterigmatocystin (MeSH C043241)
